Reaction: H2O + NADP+ + Benzaldehyde <-> H+ + NADPH + Benzoate (SABIO-RK)

Arthrobacter nicotinovorans: aldehyde dehydrogenase (NADP+) (EC 1.2.1.4), aldh (Q8GAK7). Source: Evidence of a plasmid-encoded oxidative xylose-catabolic pathway in Arthrobacter nicotinovorans pAO1 (PMID 23063486).
  Benzaldehyde + H2O + NADP+ => Benzoate + NADPH + H+; rate law Ordered Bi Bi; recombinant; pH 8.4, 28 °C; concentration(NADP+) 0.0001 M, kcat/Km(Benzaldehyde) 2100 M^-1 s^-1, concentration(Benzaldehyde) 2e-07 to 0.02 M, kcat 4.52 ± 0.12 s^-1, concentration(unknown compound) 0.005 mg/ml, Km(Benzaldehyde) 0.0021 ± 0.0002 M
Escherichia coli: aminobutyraldehyde dehydrogenase (EC 1.2.1.19), patD (P77674). Source: Crystal structure and kinetics identify Escherichia coli YdcW gene product as a medium-chain aldehyde dehydrogenase (PMID 15381418).
  NADP+ + H2O + Benzaldehyde => H+ + Benzoate + NADPH; recombinant; pH 7.7, 22 °C; concentration(unknown compound) 5e-07 to 1e-06 M, Vmax 0.03333 ± 0.008333 s^-1, Km(Benzaldehyde) 0.0067 ± 0.0022 M, concentration(Benzaldehyde) 0 to 0.1 M, Vmax/Km(Benzaldehyde) 5 M^-1 s^-1, concentration(NADP+) 0.0005 M
  Benzaldehyde + H2O + NADP+ => NADPH + H+ + Benzoate; recombinant; pH 7.7, 22 °C; concentration(Benzaldehyde) 0 to 0.1 M, Vmax 0.02 ± 0.004167 s^-1, Km(Benzaldehyde) 0.0024 ± 0.0025 M, concentration(unknown compound) 5e-07 to 1e-06 M, concentration(NADP+) 0.0005 M
  H2O + Benzaldehyde + NADP+ => NADPH + Benzoate + H+; recombinant; pH 7.7, 22 °C; Vmax 0.03667 ± 0.006667 s^-1, concentration(NADP+) 0 to 0.001 M, concentration(unknown compound) 5e-07 to 1e-06 M, concentration(Benzaldehyde) 0.009 M, Km(NADP+) 0.0014 ± 0.0004 M
Escherichia coli: aldehyde dehydrogenase (NADP+) (EC 1.2.1.4), aldB (P37685). Source: Isolation and characterization of an aldehyde dehydrogenase encoded by the aldB gene of Escherichia coli (PMID 15659684).
  H2O + NADP+ + Benzaldehyde => Benzoate + H+ + NADPH; recombinant; pH 7.5, 25 °C; concentration(unknown compound) 0.01 to 0.015 mg/ml, Km(Benzaldehyde) 5.68e-05 M, Vmax 1e-05 katal g^-1, concentration(Benzaldehyde) 0.0001 to 0.001 M, kcat/Km(Benzaldehyde) 33.33 M^-1 s^-1, concentration(NADP+) 5e-05 to 0.0005 M
Homo sapiens: aldehyde dehydrogenase [NAD(P)+] (EC 1.2.1.5).
  Benzaldehyde + H2O + NADP+ => H+ + Benzoate + NADPH; rate law Michaelis-Menten; pH 8.1, 37 °C; Km(Benzaldehyde) 0.00064 M, concentration(Benzaldehyde) 0.0001 to 0.004 M, Vmax 0.0004933 mol s^-1 g^-1, concentration(NADP+) 0.004 M, Vmax/Km(Benzaldehyde) 0.7667 l g^-1 s^-1
  NADP+ + Benzaldehyde + H2O => NADPH + H+ + Benzoate; rate law Michaelis-Menten; pH 8.1, 37 °C; Km(Benzaldehyde) 0.000486 M, concentration(Benzaldehyde) 0.0001 to 0.004 M, concentration(NADP+) 0.004 M, specific enz. activity 1.458e-07 mol s^-1 g^-1, Vmax 0.0008532 mol s^-1 g^-1, Vmax/Km(Benzaldehyde) 1.75 l g^-1 s^-1
  NADP+ + Benzaldehyde + H2O => NADPH + Benzoate + H+; rate law Michaelis-Menten; pH 8.1, 37 °C; concentration(NADP+) 0.0001 to 0.004 M, concentration(Benzaldehyde) 0.004 M, Vmax/Km(NADP+) 1.333 l g^-1 s^-1, Vmax 0.001336 mol s^-1 g^-1, Km(NADP+) 0.001 M
Homo sapiens: aldehyde dehydrogenase [NAD(P)+] (EC 1.2.1.5). Source: Identification and characterization of a novel class 3 aldehyde dehydrogenase overexpressed in a human breast adenocarcinoma cell line exhibiting oxazaphosphorine-specific acquired resistance (PMID 8328987).
  H2O + NADP+ + Benzaldehyde => Benzoate + H+ + NADPH; tissue lung
  H2O + Benzaldehyde + NADP+ => Benzoate + NADPH + H+; tissue placenta
  values for wildtype ALDH class 3, pH 8.1, 37.0 °C: Km(Benzaldehyde) 0.00064 M, Km(Benzaldehyde) 0.000486 M, Km(NADP+) 0.00094 M, Km(NADP+) 0.001 M
Homo sapiens: aldehyde dehydrogenase [NAD(P)+] (EC 1.2.1.5), ALDH3A1 (P30838). Source: Aldh3a1 protects human corneal epithelial cells from ultraviolet- and 4-hydroxy-2-nonenal-induced oxidative damage (PMID 12706498).
  NADP+ + H2O + Benzaldehyde => Benzoate + NADPH
  NADP+ + H2O + Benzaldehyde => NADPH + Benzoate
  Benzaldehyde + NADP+ + H2O => Benzoate + NADPH
Homo sapiens: aldehyde dehydrogenase [NAD(P)+] (EC 1.2.1.5), ALDH3A1 (P30838). Source: Human aldehyde dehydrogenase 3A1 (ALDH3A1): biochemical characterization and immunohistochemical localization in the cornea (PMID 12943535).
  Benzaldehyde + NADP+ + H2O => NADPH + Benzoate; tissue corneal epithelium; rate law Michaelis-Menten; recombinant; pH 8, 25 °C; Vmax 0.0003262 ± 1.207e-05 mol s^-1 g^-1, concentration(NADP+) 0.0025 M, concentration(Benzaldehyde) 0 to 0.002 M, Km(Benzaldehyde) 0.0002 ± 3e-05 M
Homo sapiens: aldehyde dehydrogenase [NAD(P)+] (EC 1.2.1.5), ALDH3A1 (P30838). Source: Identification and characterization of a novel class 3 aldehyde dehydrogenase overexpressed in a human breast adenocarcinoma cell line exhibiting oxazaphosphorine-specific acquired resistance (PMID 8328987).
  Benzaldehyde + H2O + NADP+ => Benzoate + NADPH + H+; tissue breast cancer cell; rate law Michaelis-Menten; pH 8.1, 37 °C; concentration(NADP+) 0.0001 to 0.004 M, Km(NADP+) 0.00094 M, Vmax/Km(NADP+) 0.6667 l g^-1 s^-1, concentration(Benzaldehyde) 0.004 M, Vmax 0.0006189 mol s^-1 g^-1
Rattus norvegicus: aldehyde dehydrogenase (NAD+) (EC 1.2.1.3). Source: Rat liver aldehyde dehydrogenase. I. Isolation and characterization of four high Km normal liver isozymes (PMID 6480593).
  NADP+ + H2O + Benzaldehyde => H+ + NADPH + Benzoate; tissue liver; rate law Michaelis-Menten; pH 8.5, 25 °C; concentration(NADP+) 0.001 M, Vmax 2.537e-05 mol s^-1 g^-1, Km(Benzaldehyde) 0.0016 M, concentration(Benzaldehyde) 0 to 0.005 M
  NADP+ + H2O + Benzaldehyde => Benzoate + H+ + NADPH; tissue liver; rate law Michaelis-Menten; pH 8.5, 25 °C; concentration(Benzaldehyde) 0.001 M, Vmax 4.215e-05 mol s^-1 g^-1, concentration(NADP+) 0 to 0.001 M, Km(NADP+) 0.00044 M
  H2O + NADP+ + Benzaldehyde => Benzoate + NADPH + H+; tissue liver; rate law Michaelis-Menten; pH 8.5, 25 °C; concentration(NADP+) 0.001 M, concentration(Benzaldehyde) 0 to 0.005 M, Km(Benzaldehyde) 0.0059 M, Vmax 0.0002316 mol s^-1 g^-1
  H2O + Benzaldehyde + NADP+ => Benzoate + H+ + NADPH; tissue liver; rate law Michaelis-Menten; pH 8.5, 25 °C; Vmax 3.223e-05 mol s^-1 g^-1, concentration(Benzaldehyde) 0 to 0.005 M, Km(Benzaldehyde) 0.003 M, concentration(NADP+) 0.001 M
  Benzaldehyde + NADP+ + H2O => Benzoate + H+ + NADPH; tissue liver; rate law Michaelis-Menten; pH 8.5, 25 °C; Vmax 3.552e-05 mol s^-1 g^-1, concentration(NADP+) 0 to 0.001 M, Km(NADP+) 0.00091 M, concentration(Benzaldehyde) 0.001 M
  Benzaldehyde + H2O + NADP+ => H+ + NADPH + Benzoate; tissue liver; rate law Michaelis-Menten; pH 8.5, 25 °C; Km(Benzaldehyde) 0.05 M, concentration(Benzaldehyde) 0 to 0.005 M, concentration(NADP+) 0.001 M, Vmax 6.132e-05 mol s^-1 g^-1
  Benzaldehyde + NADP+ + H2O => H+ + NADPH + Benzoate; tissue liver; rate law Michaelis-Menten; pH 8.5, 25 °C; concentration(NADP+) 0 to 0.001 M, Vmax 9.928e-05 mol s^-1 g^-1, Km(NADP+) 0.00044 M, concentration(Benzaldehyde) 0.001 M
  NADP+ + Benzaldehyde + H2O => NADPH + H+ + Benzoate; tissue liver; rate law Michaelis-Menten; pH 8.5, 25 °C; Km(NADP+) 0.00027 M, concentration(Benzaldehyde) 0.001 M, Vmax 2.56e-05 mol s^-1 g^-1, concentration(NADP+) 0 to 0.001 M
Rattus norvegicus: aldehyde dehydrogenase (NAD+) (EC 1.2.1.3), Aldh3a1 (P11883). Source: Shifting the NAD/NADP preference in class 3 aldehyde dehydrogenase (PMID 11012673).
  NADP+ + H2O + Benzaldehyde => NADPH + Benzoate + H+; rate law Michaelis-Menten; recombinant; pH 8.5, 25 °C; concentration(NADP+) 1.2e-05 to 0.0002 M, Km(NADP+) 0.0003173 ± 1.72e-05 M, concentration(Benzaldehyde) 0.0015 M, Vmax/Km(NADP+) 6 l g^-1 s^-1, Vmax 0.001903 ± 7.333e-05 mol s^-1 g^-1
  H2O + NADP+ + Benzaldehyde => Benzoate + H+ + NADPH; Vmax 0.002908 ± 0.0002117 mol s^-1 g^-1, concentration(NADP+) 1.2e-05 to 0.0002 M, Vmax/Km(NADP+) 17.27 l g^-1 s^-1, concentration(Benzaldehyde) 0.0015 M, Km(NADP+) 0.0001684 ± 1.76e-05 M
  NADP+ + H2O + Benzaldehyde => H+ + Benzoate + NADPH; concentration(NADP+) 1.2e-05 to 0.0002 M, Vmax/Km(NADP+) 45.98 l g^-1 s^-1, Km(NADP+) 2.96e-05 ± 2.9e-06 M, concentration(Benzaldehyde) 0.0015 M, Vmax 0.001362 ± 4.333e-05 mol s^-1 g^-1
  NADP+ + H2O + Benzaldehyde => H+ + NADPH + Benzoate; concentration(Benzaldehyde) 0.0015 M, Vmax/Km(NADP+) 62.4 l g^-1 s^-1, Vmax 0.001722 ± 0.000125 mol s^-1 g^-1, Km(NADP+) 2.76e-05 ± 4.4e-06 M, concentration(NADP+) 1.2e-05 to 0.0002 M
  H2O + NADP+ + Benzaldehyde => Benzoate + NADPH + H+; concentration(NADP+) 1.2e-05 to 0.0002 M, Km(NADP+) 6.65e-05 ± 7.8e-06 M, concentration(Benzaldehyde) 0.0015 M, Vmax/Km(NADP+) 28.28 l g^-1 s^-1, Vmax 0.001882 ± 0.0001017 mol s^-1 g^-1
  H2O + NADP+ + Benzaldehyde => NADPH + H+ + Benzoate; concentration(Benzaldehyde) 0.0015 M, Km(NADP+) 0.0001608 ± 1.98e-05 M, Vmax 0.000895 ± 6.833e-05 mol s^-1 g^-1, Vmax/Km(NADP+) 5.567 l g^-1 s^-1, concentration(NADP+) 1.2e-05 to 0.0002 M
  H2O + NADP+ + Benzaldehyde => H+ + NADPH + Benzoate; concentration(NADP+) 0.00015 to 0.0008 M, Vmax 0.0007033 ± 3.333e-05 mol s^-1 g^-1, Vmax/Km(NADP+) 0.9333 l g^-1 s^-1, Km(NADP+) 0.0007592 ± 4.61e-05 M, concentration(Benzaldehyde) 0.0015 M
  NADP+ + H2O + Benzaldehyde => H+ + Benzoate + NADPH; rate law Michaelis-Menten; recombinant; pH 8.5, 25 °C; concentration(NADP+) 1e-06 M, Vmax 0.00158 ± 6.833e-05 mol s^-1 g^-1, concentration(Benzaldehyde) 5e-05 to 0.0008 M, Vmax/Km(Benzaldehyde) 7.35 l g^-1 s^-1, Km(Benzaldehyde) 0.000215 ± 1.6e-05 M
  NADP+ + Benzaldehyde + H2O => H+ + NADPH + Benzoate; Km(Benzaldehyde) 0.000311 ± 2.4e-05 M, Vmax 0.003512 ± 0.000175 mol s^-1 g^-1, concentration(Benzaldehyde) 5e-05 to 0.0008 M, Vmax/Km(Benzaldehyde) 11.28 l g^-1 s^-1, concentration(NADP+) 1e-06 M
  NADP+ + Benzaldehyde + H2O => H+ + NADPH + Benzoate; Vmax/Km(Benzaldehyde) 6.2 l g^-1 s^-1, concentration(NADP+) 1e-06 M, concentration(Benzaldehyde) 5e-05 to 0.0008 M, Vmax 0.00166 ± 8e-05 mol s^-1 g^-1, Km(Benzaldehyde) 0.000268 ± 2.2e-05 M
  H2O + NADP+ + Benzaldehyde => NADPH + H+ + Benzoate; concentration(Benzaldehyde) 5e-05 to 0.0008 M, Vmax/Km(Benzaldehyde) 7.467 l g^-1 s^-1, Km(Benzaldehyde) 0.000339 ± 3.9e-05 M, Vmax 0.002533 ± 0.0002067 mol s^-1 g^-1, concentration(NADP+) 1e-06 M
  NADP+ + H2O + Benzaldehyde => NADPH + H+ + Benzoate; Km(Benzaldehyde) 0.000124 ± 4e-06 M, Vmax/Km(Benzaldehyde) 15.93 l g^-1 s^-1, concentration(Benzaldehyde) 5e-05 to 0.0008 M, concentration(NADP+) 1e-06 M, Vmax 0.001977 ± 2.5e-05 mol s^-1 g^-1
  H2O + Benzaldehyde + NADP+ => NADPH + H+ + Benzoate; Vmax/Km(Benzaldehyde) 6.3 l g^-1 s^-1, concentration(Benzaldehyde) 5e-05 to 0.0008 M, concentration(NADP+) 1e-06 M, Km(Benzaldehyde) 0.000193 ± 1.3e-05 M, Vmax 0.001217 ± 4.667e-05 mol s^-1 g^-1
  NADP+ + H2O + Benzaldehyde => NADPH + H+ + Benzoate; Vmax/Km(Benzaldehyde) 3.033 l g^-1 s^-1, Km(Benzaldehyde) 0.000253 ± 1.6e-05 M, concentration(NADP+) 1e-05 M, concentration(Benzaldehyde) 5e-05 to 0.0008 M, Vmax 0.0007667 ± 1.833e-05 mol s^-1 g^-1
Saccharomyces cerevisiae: aldehyde dehydrogenase [NAD(P)+] (EC 1.2.1.5).
  H2O + Benzaldehyde + NADP+ => H+ + Benzoate + NADPH; pH 8, 25 °C; concentration(Benzaldehyde) 0.0006 M, Km(NADP+) 5e-05 M, concentration(NADP+) 0 to 0.001 M, concentration(K+) 0.2 M